Caption: Cytoplasmic accumulation of TDF is responsible for mDNA depletion and oxidative respiratory chain dysfunction resulting in epithelial cell apoptosis. TDF enters tubular epithelial cells through hOAT1 and hOAT3 receptor at the basolateral pole. It is excreted in tubular lumen through receptors MRP2 and MRP4. TDF intracellular concentrations can be modified by drugs that specifically inhibit these receptors. Once inside a mitochondrion, TDF inhibits DNA polymerase γ, which results in a progressive depletion of mitochondrial DNA, a decreased synthesis of respiratory chain proteins and morphologic abnormalities of mitochondria (enlargement, loss of cristae). Some respiratory chain protein are released in the cytoplasm which can be detected by the caspase pathway and induce apoptosis of the cell. Polγ, DNA polymerase γ; CytC, cytochrome C; NSAID, nonsteroid anti-inflammatory drug.
Paper: Tenofovir Effect on the Kidneys of HIV-Infected Patients: A Double-Edged Sword?. Jérôme Tourret, et al. J Am Soc Nephrol. 2013 Oct;24(10):1519-1527. PMC3785270, F2
Pathway figure: Cytoplasmic accumulation of TDF is responsible for mDNA depletion and oxidative respiratory chain dysfunction resulting in epithelial cell apoptosis
